# IL10-IL10RA complex

Organism: Homo sapiens
Source: CORUM
Cell line: JY cells
Purification: cross-linking study
Reference: PMID 8407942

Subunits (2):
- IL10 (interleukin 10): Interleukin-10
- IL10RA (interleukin 10 receptor subunit alpha): Interleukin-10 receptor subunit alpha

Functions: cytokine-mediated signaling pathway
